# Diphthine synthase (gene DPH5, UniProt Q9H2P9, HMDBP00407, locus 1p21.2); also called Diphthamide biosynthesis methyltransferase

Organism: Homo sapiens
EC: 2.1.1.314
General function: Involved in methyltransferase activity
Specific function: S-adenosyl-L-methionine-dependent methyltransferase that catalyzes the trimethylation of the amino group of the modified target histidine residue in translation elongation factor 2 (EF-2), to form an intermediate called diphthine. The three successive methylation reactions represent the second step of diphthamide biosynthesis (By similarity).
Domains: TP_methylase (PF00590)

## Associated metabolites
S-Adenosylmethionine; 2-(3-Carboxy-3-(methylammonio)propyl)-L-histidine; 2-(3-Carboxy-3-aminopropyl)-L-histidine; S-Adenosylhomocysteine; 2-(3-carboxy-3-(trimethylammonio)propyl)-L-histidine

## Pathways
peptidyl-diphthamide biosynthesis

## Gene Ontology
Biological process: peptidyl-diphthamide biosynthetic process from peptidyl-histidine
Function: s-adenosylmethionine-dependent methyltransferase activity; diphthine synthase activity; catalytic activity; transferase activity; transferase activity, transferring one-carbon groups; methyltransferase activity
Molecular function: diphthine synthase activity
Process: peptidyl-amino acid modification; protein modification process; metabolic process; peptidyl-histidine modification; macromolecule modification; peptidyl-diphthamide metabolic process; peptidyl-diphthamide biosynthetic process from peptidyl-histidine; macromolecule metabolic process

## References
PMID 15489334, PMID 10931946, PMID 11042152, PMID 10810093